cypermethrin
Bos taurus, Comparative Toxicogenomics Database, MeSH C017160

Cypermethrin results in increased expression of mRNA:
- CASP3, CASP8, DDIT3, IL6, PTGS2, SOD1, SOD2, TGFB1 (PMID 39884399)

Cypermethrin results in increased phosphorylation of protein:
- AKT1, AKT2, AKT3, MAPK11, MAPK12, MAPK14 (PMID 39884399)

Cypermethrin results in decreased expression of mRNA:
- CCNA2, CCNB1, CDK1, CDK2 (PMID 39884399)

Cypermethrin results in decreased phosphorylation of protein:
- MAPK1, MAPK3, RPS6, RPS6KB1 (PMID 39884399)

Cypermethrin results in decreased activity of protein:
- ACHE (PMID 2365420)
- CA2 (PMID 22561108)

Cypermethrin results in increased activity of protein:
- S100B (PMID 10463953)

Interactions in context:
- cypermethrin promotes the reaction [S100B protein results in increased activity of RELA protein] (PMID 10463953)

Effects on cell and tissue processes:
- cypermethrin results in increased negative regulation of cell cycle phase transition, in Mammary Glands, Animal, Epithelial Cells, Cell Line, Transformed (PMID 39884399)
- cypermethrin results in increased negative regulation of cell population proliferation, in Mammary Glands, Animal, Epithelial Cells, Cell Line, Transformed (PMID 39884399)
- cypermethrin results in increased negative regulation of mitochondrial membrane potential, in Mammary Glands, Animal, Epithelial Cells, Cell Line, Transformed (PMID 39884399)
- cypermethrin results in increased positive regulation of apoptotic process, in Mammary Glands, Animal, Epithelial Cells, Cell Line, Transformed (PMID 39884399)
- cypermethrin results in increased positive regulation of cytosolic calcium ion concentration, in Mammary Glands, Animal, Epithelial Cells, Cell Line, Transformed (PMID 39884399)
- cypermethrin results in increased positive regulation of reactive oxygen species biosynthetic process, in Mammary Glands, Animal, Epithelial Cells, Cell Line, Transformed (PMID 39884399)
- cypermethrin results in decreased regulation of cytosolic calcium ion concentration, in Mammary Glands, Animal, Epithelial Cells, Cell Line, Transformed (PMID 39884399)
